Reaction: ATP + D-Glucose <-> ADP + D-Glucose 6-phosphate (SABIO-RK) (part 2 of 3)

Homo sapiens: glucokinase (EC 2.7.1.2), GCK (P35557). Source: Kinetics and specificity of human B-cell glucokinase: relevance to hexose-induced insulin release (PMID 8679719).
  forward direction; tissue B-cell; rate law Michaelis-Menten; pH 7.5, 30 °C; concentration(D-Glucose) 0.001 to 0.06 M, Vmax 0.000625 mol s^-1 g^-1, concentration(ATP) 0.005 M, Km(D-Glucose) 0.0038 M
  forward direction; tissue B-cell; rate law Hill Cooperativity; pH 7.5, 30 °C; concentration(D-Glucose) 0.001 to 0.06 M, Hill coefficient(D-Glucose 6-phosphate) 1.34, Km(D-Glucose) 0.0051 M, concentration(ATP) 0.005 M, Vmax 0.000635 mol s^-1 g^-1
  forward direction; tissue B-cell; rate law Noncompetitive product inhibition; pH 7.5, 30 °C; Km(D-Glucose) 0.0038 M, Vmax 0.000625 mol s^-1 g^-1, Ki(D-Glucose 6-phosphate) 0.065 M, concentration(D-Glucose) 0.001 to 0.01 M, concentration(ATP) 0.005 M, concentration(D-Glucose 6-phosphate) 0.01 M
  forward direction; tissue B-cell; inhibited by alpha-D-Mannoheptulopyranose; rate law Competitive inhibition; pH 7.5, 30 °C; concentration(ATP) 0.005 M, Vmax 0.000625 mol s^-1 g^-1, Km(D-Glucose) 0.0038 M, concentration(alpha-D-Mannoheptulopyranose) 0.001 to 0.02 M, concentration(D-Glucose) 0.001 to 0.02 M, Ki(alpha-D-Mannoheptulopyranose) 0.0004 M
Kluyveromyces lactis: hexokinase (EC 2.7.1.1), RAG5 (P33284). Source: The unique hexokinase of Kluyveromyces lactis. Molecular and functional characterization and evaluation of a role in glucose signaling (PMID 12882981).
  forward direction; pH 7.4, 25 °C; concentration(D-Glucose) 0 to 0.006 M, concentration(ATP) 0.0025 M, Vmax 4.89e-06 ± 9e-08 M s^-1, concentration(unknown compound) 0.001 mg/ml, specific enz. activity 0.004883 ± 9e-05 katal g^-1, Km(D-Glucose) 0.000196 ± 1.7e-05 M
  forward direction; pH 7.4, 25 °C; concentration(ATP) 0.0025 M, concentration(D-Glucose) 0 to 0.006 M, specific enz. activity 0.002067 ± 7.5e-05 katal g^-1, Km(D-Glucose) 0.000451 ± 4.9e-05 M, Vmax 0.00207 ± 7.49e-05 M s^-1, concentration(unknown compound) 1 mg/ml
  forward direction; pH 7.4, 25 °C; Vmax 5.35e-06 ± 1.3e-07 M s^-1, Km(D-Glucose) 0.000226 ± 2.4e-05 M, specific enz. activity 0.00535 ± 0.00013 katal g^-1, concentration(unknown compound) 0.001 mg/ml, concentration(ATP) 0 to 0.006 M, concentration(D-Glucose) 0.005 M
  forward direction; pH 7.4, 25 °C; concentration(ATP) 0 to 0.006 M, Vmax 0.00233 ± 7.32e-05 M s^-1, Km(D-Glucose) 0.00039 ± 4.2e-05 M, concentration(unknown compound) 1 mg/ml, concentration(D-Glucose) 0.005 M, specific enz. activity 0.002333 ± 7.333e-05 katal g^-1
Lactococcus lactis subsp. lactis: glucokinase (EC 2.7.1.2), glk (Q9CE25). Source: Intracellular phosphorylation of glucose analogs via the phosphoenolpyruvate: mannose-phosphotransferase system in Streptococcus lactis (PMID 3920204).
  forward direction; Km(D-Glucose) 0.0005 M
Lysinibacillus sphaericus: glucokinase (EC 2.7.1.2), glck (A0SZU9). Source: Molecular characterization of a glucokinase with broad hexose specificity from Bacillus sphaericus strain C3-41 (PMID 17400775).
  forward direction; recombinant; pH 9, 30 °C; concentration(ATP) 0.12 M, Km(ATP) 0.00052 M, concentration(D-Glucose) 0.36 M, Km(D-Glucose) 0.00031 M, specific enz. activity 3.25e-05 ± 1.55e-05 mol s^-1 g^-1
Mus musculus: hexokinase (EC 2.7.1.1).
  forward direction; rate law Uncompetitive product inhibition; pH 7.4, 37 °C; Vmax 1.05e-06 mol s^-1 g^-1, Ki(D-Glucose 6-phosphate) 0.000111 M, Km(D-Glucose) 0.0004019 M
  forward direction; pH 7, 38 °C; Km(D-Glucose) 4e-05 M, concentration(ATP) 0.003 M
  forward direction; pH 7, 26 °C; concentration(D-Glucose) 0.005 M, Km(ATP) 0.00013 M
Mus musculus: hexokinase (EC 2.7.1.1). Source: Increased glucose metabolism and ATP level in brain tissue of Huntington's disease transgenic mice (PMID 18721135).
  forward direction; tissue brain; Vmax 6.667e-07 ± 2e-07 mol s^-1 g^-1
  forward direction; tissue brain; Vmax 1.167e-06 ± 1e-07 mol s^-1 g^-1
  forward direction; tissue brain; Vmax 1.9e-07 ± 2.5e-08 mol s^-1 g^-1
  forward direction; tissue brain; Vmax 2.817e-07 ± 2.667e-08 mol s^-1 g^-1
Mus musculus: hexokinase (EC 2.7.1.1). Source: Effects of alternate RNA splicing on glucokinase isoform activities in the pancreatic islet, liver, and pituitary (PMID 2016311).
  forward direction; tissue NIH3T3 cell; rate law Michaelis-Menten; pH 7.6, 30 °C; concentration(ATP) 0.005 M, Km(D-Glucose) 0.00011 to 0.00015 M, Vmax 1.389e-10 to 1.806e-10 mol/s, concentration(D-Glucose) 3e-05 to 0.0005 M
Mus musculus: glucokinase (EC 2.7.1.2).
  forward direction; rate law Hill Cooperativity; pH 7.4, 37 °C; S_half(D-Glucose) 0.00804 ± 0.00028 M, Hill coefficient(D-Glucose) 1.67 ± 0.04, concentration(D-Glucose) 0 to 0.1 M, concentration(ATP) 0.005 M, kcat 53.2 ± 0.97 s^-1
  forward direction; rate law Michaelis-Menten; pH 7.4, 37 °C; concentration(D-Glucose) 0.1 M, kcat 53.2 ± 0.97 s^-1, concentration(ATP) 0 to 0.005 M, Km(ATP) 0.00039 ± 2e-05 M
Mycobacterium tuberculosis: glucokinase (EC 2.7.1.2).
  forward direction; rate law Ordered Bi Bi; pH 8.6, 30 °C; kcat 116 ± 22 s^-1, unknown 7.2e+07 ± 9e+06 M^-2 s^-1, concentration(D-Glucose) 7e-05 to 0.012 M, kcat/Km(ATP) 5.3e+05 ± 1.7e+05 M^-1 s^-1, Kd(ATP) 592 s^-1, Ki(ATP) 7.4e-06 ± 3.2e-06 M, kcat/Km(D-Glucose) 8e+04 ± 2e+04 M^-1 s^-1, Km(D-Glucose) 0.00022 ± 0.00011 M, Km(ATP) 1.4e-06 ± 8e-07 M
  forward direction; rate law Ordered Bi Bi with substrate inhibition; pH 7.5, 30 °C; Km(D-Glucose) 6e-05 ± 3e-05 M, Km(ATP) 8.8e-07 ± 7e-08 M, Ki(ATP) 6.6e-06 ± 2.9e-06 M, Ki(ATP) 0.00182 ± 0.00095 M, kcat/Km(D-Glucose) 1.2e+05 ± 1e+04 M^-1 s^-1, unknown 2.6e+08 ± 3e+07 M^-2 s^-1, kcat/Km(ATP) 1.7e+06 ± 8e+05 M^-1 s^-1, concentration(D-Glucose) 7e-05 to 0.012 M, Kd(ATP) 792 s^-1, kcat 108 ± 2 s^-1
  forward direction; rate law Dead-end inhibition; pH 7.5, 30 °C; concentration(ADP) 0 to 0.015 M, concentration(D-Glucose)  to 0.25, Ki(ADP) 0.02 M, Ki(ADP) 0.024 ± 0.009 M, Km(ATP) 0.00088 ± 7e-05 M
  forward direction; rate law Dead-end inhibition; pH 7.5, 30 °C; Ki(ADP) 0.019 ± 0.003 M, concentration(ADP) 0 to 0.015 M, Ki(ADP) 0.012 ± 0.001 M, Km(ATP) 0.00088 ± 7e-05 M, concentration(ATP) 0.003 M
  forward direction; rate law Dead-end inhibition; pH 7.5, 30 °C; Ki(AMP) 0.042 ± 0.014 M, concentration(ATP) 0.00267 M, concentration(AMP) 0 to 0.05 M, Ki(AMP) 0.021 M, Ki(AMP) 0.012 M, Km(ATP) 0.00088 ± 7e-05 M, Ki(AMP) 0.048 ± 0.01 M
  forward direction; rate law Dead-end inhibition; pH 7.5, 30 °C; concentration(D-Glucose) 0.00025 M, concentration(Fructose 6-phosphate) 0 to 0.06 M, Ki(Fructose 6-phosphate) 0.035 ± 0.004 M
  forward direction; rate law Dead-end inhibition; pH 7.5, 30 °C; concentration(D-Glucose) 0.0008 M, Ki(Fructose 6-phosphate) 0.033 ± 0.002 M, concentration(Fructose 6-phosphate) 0 to 0.06 M
  forward direction; rate law Dead-end inhibition; pH 7.5, 30 °C; Ki(Xylose) 0.0004 ± 8e-05 M, Ki(Xylose) 0.0004 ± 8e-05 M, concentration(ATP) 0.004 M, concentration(Xylose) 0 to 0.01 M
  forward direction; rate law Dead-end inhibition; pH 7.5, 30 °C; concentration(AMP) 0 to 0.04 M, Ki(AMP) 0.034 ± 0.003 M, concentration(D-Glucose) 0.01 M
  forward direction; rate law Dead-end inhibition; pH 7.5, 30 °C; Ki(Fructose 6-phosphate) 0.101 ± 0.02 M, Ki(Fructose 6-phosphate) 0.035 M, concentration(Fructose 6-phosphate) 0 to 0.09 M, concentration(ATP) 0.002 M, Ki(Fructose 6-phosphate) 0.032 M, Ki(Fructose 6-phosphate) 0.058 ± 0.012 M
  forward direction; rate law Dead-end inhibition; pH 7.5, 30 °C; concentration(D-Glucose) 0.0005 M, Ki(Xylose) 0.0059 ± 0.0005 M, Ki(Xylose) 0.00063 M, concentration(Xylose) 0 to 0.005 M
Mycobacterium tuberculosis: glucokinase (EC 2.7.1.2), ppgK (A5U654). Source: Purification of polyphosphate and ATP glucose phosphotransferase from Mycobacterium tuberculosis H37Ra: evidence that poly(P) and ATP glucokinase activities are catalyzed by the same enzyme (PMID 8381043).
  forward direction; pH 8.6, 30 °C; concentration(D-Glucose) 0.0138 M, Km(ATP) 0.00146 M, kcat 59.83 s^-1, kcat/Km(ATP) 4.083e+04 M^-1 s^-1
Nicotiana tabacum: hexokinase (EC 2.7.1.1). Source: Isolation and functional characterization of a novel plastidic hexokinase from Nicotiana tabacum (PMID 15670855).
  forward direction; tissue leaf; pH 8.4, 30 °C; Vmax 1.55e-07 ± 3.333e-09 mol s^-1 g^-1, concentration(ATP) 0.004 M, Km(D-Glucose) 3e-05 ± 2e-06 M
  forward direction; tissue leaf; rate law Hill Cooperativity; pH 8.4, 30 °C; Hill coefficient(ATP) 0.59 ± 0.04, concentration(D-Glucose) 0.001 M, S_half(ATP) 0.000278 ± 6e-05 M, concentration(ATP) 0.004 M
Nicotiana tabacum: hexokinase (EC 2.7.1.1), HXK2 (Q6Q8A5). Source: Isolation and functional characterization of a novel plastidic hexokinase from Nicotiana tabacum (PMID 15670855).
  forward direction; tissue leaf; recombinant; pH 8.4, 30 °C; concentration(ATP) 0.004 M, Vmax 9e-07 ± 1.667e-08 mol s^-1 g^-1, Km(D-Glucose) 5.3e-05 ± 2e-06 M
  forward direction; tissue leaf; rate law Hill Cooperativity; recombinant; pH 8.4, 30 °C; Hill coefficient(ATP) 0.74 ± 0.02, concentration(D-Glucose) 0.001 M, S_half(ATP) 0.00059 ± 4.3e-05 M, concentration(ATP) 0.004 M
Oncorhynchus mykiss: hexokinase (EC 2.7.1.1), HK1 (Q5G1T8). Source: Glucokinase and hexokinase expression and activities in rainbow trout tissues: changes with food deprivation and refeeding (PMID 16614057).
  forward direction; tissue liver
  forward direction; tissue hypothalamus
  forward direction; tissue midbrain
  forward direction; tissue hindbrain
  forward direction; tissue cerebrum
  forward direction; tissue white muscle
  forward direction; tissue kidney
  forward direction; tissue gill
  forward direction; tissue intestine
  forward direction; tissue erythrocyte
  forward direction; tissue heart
Oncorhynchus mykiss: glucokinase (EC 2.7.1.2), GK (O93314). Source: Glucokinase and hexokinase expression and activities in rainbow trout tissues: changes with food deprivation and refeeding (PMID 16614057).
  forward direction; tissue liver
  forward direction; tissue hypothalamus
  forward direction; tissue midbrain
  forward direction; tissue hindbrain
  forward direction; tissue cerebrum
  forward direction; tissue white muscle
  forward direction; tissue kidney
  forward direction; tissue gill
  forward direction; tissue intestine
  forward direction; tissue erythrocyte
Oryctolagus cuniculus: hexokinase (EC 2.7.1.1).
  forward direction; pH 7.5; concentration(ATP) 0 to 0.005 M, Km(ATP) 7.5e-05 ± 6e-06 M, concentration(D-Glucose) 0.01 M, concentration(unknown compound) 1.117e-07 katal l^-1
  forward direction; pH 7.5; Km(ATP) 0.000181 ± 1.1e-05 M, concentration(D-Glucose) 0.01 M, concentration(ATP) 0 to 0.005 M, concentration(unknown compound) 1.117e-07 katal l^-1
  forward direction; pH 7.5; concentration(D-Glucose) 0 to 0.01 M, concentration(unknown compound) 1.117e-07 katal l^-1, concentration(ATP) 0.005 M, Km(D-Glucose) 6.5e-05 ± 5e-06 M
  forward direction; pH 7.5; concentration(unknown compound) 1.117e-07 katal l^-1, concentration(D-Glucose) 0 to 0.01 M, concentration(ATP) 0.005 M, Km(D-Glucose) 6.2e-05 ± 3e-06 M
Oryctolagus cuniculus: hexokinase (EC 2.7.1.1). Source: Solubilization, purification, and properties of rabbit brain hexokinase (PMID 7114848).
  forward direction; tissue brain; rate law Michaelis-Menten; pH 8.1, 37 °C; Km(ATP) 0.00062 M, concentration(ATP) 0 to 0.005 M, concentration(D-Glucose) 0.005 M
  forward direction; tissue brain; rate law Michaelis-Menten; pH 8.1, 37 °C; concentration(ATP) 0.005 M, concentration(D-Glucose) 0 to 0.005 M, Km(D-Glucose) 8e-05 M
Oryctolagus cuniculus: hexokinase (EC 2.7.1.1). Source: Rabbit red blood cell hexokinase. Evidence for two distinct forms, and their purification and characterization from reticulocytes (PMID 7263629).
  forward direction; tissue reticulocyte; pH 8.1, 37 °C; Km(D-Glucose) 4e-05 M, concentration(D-Glucose) 0 to 0.005 M, Km(ATP) 0.0005 M, concentration(ATP) 0 to 0.005 M
  forward direction; tissue reticulocyte; pH 8.1, 37 °C; concentration(ATP) 0 to 0.005 M, Km(D-Glucose) 0.000125 M, Km(ATP) 0.0005 M, concentration(D-Glucose) 0 to 0.005 M
Oryctolagus cuniculus: hexokinase (EC 2.7.1.1). Source: Rabbit red blood cell hexokinase. Purification and properties (PMID 7354051).
  forward direction; tissue erythrocyte; rate law Michaelis-Menten; pH 8.1, 37 °C; concentration(ATP) 0.00045 to 0.0025 M, Km(ATP) 0.00056 to 0.0011 M, concentration(D-Glucose) 5e-05 to 0.005 M
  forward direction; tissue erythrocyte; rate law Michaelis-Menten; pH 8.1, 37 °C; concentration(ATP) 0.0002 to 0.005 M, concentration(D-Glucose) 1.6e-05 to 0.001 M, Km(D-Glucose) 6e-05 to 0.0001 M
Pisum sativum: hexokinase (EC 2.7.1.1). Source: Correlated changes of some enzyme activities and cofactor and substrate contents of pea cotyledon tissue during germination (PMID 4385939).
  forward direction; tissue cotyledon; pH 7.4, 25 °C; concentration(D-Glucose) 0.1 M, Km(ATP) 0.00087 M, concentration(ATP) 0 to 0.005 M
Pisum sativum: glucokinase (EC 2.7.1.2). Source: Glucokinase of pea seeds (PMID 13840).
  forward direction; tissue seed; cofactor Mg2+; pH 8.2, 39 °C; concentration(Mg2+) 0.005 M, Vmax 2.667e-07 mol s^-1 g^-1, Km(D-Glucose) 7e-05 M, concentration(ATP) 0.005 M
  forward direction; tissue seed; cofactor Mg2+; pH 8.2, 39 °C; concentration(ATP) 0 to 0.03 M, concentration(Mg2+) 0.005 M, concentration(D-Glucose) 0.005 M, Km(ATP) 0.001 M
  forward direction; tissue seed; cofactor Mg2+
Plasmodium falciparum: hexokinase (EC 2.7.1.1), HK (Q02155). Source: Construction and validation of a detailed kinetic model of glycolysis in Plasmodium falciparum (PMID 25693925).
  forward direction; rate law Random Bi Bi; Kd(ADP) 0.0008467 M, Ki(ATP) 0.026 M, Kd(D-Glucose) 0.0001686 M, Kd(D-Glucose 6-phosphate) 4.3e-05 M, Kd(ATP) 0.0006965 M, Keq 1310, Vmax 0.001383 M s^-1
Rana catesbeiana: hexokinase (EC 2.7.1.1). Source: Retinal hexokinase: kinetic properties and the effect of cyclic 3',5'-adenosine monophosphate (PMID 6315879).
  forward direction; tissue retina; rate law Michaelis-Menten; pH 8, 22 °C; Km(D-Glucose) 0.00014 M, concentration(D-Glucose) 3e-05 to 0.005 M, concentration(ATP) 0.004 M, Vmax 148
  forward direction; tissue retina; rate law Michaelis-Menten; pH 8, 22 °C; Km(D-Glucose) 0.00014 M, concentration(ATP) 0.004 M, concentration(D-Glucose) 5e-05 to 0.005 M, Vmax 125
  forward direction; tissue retina; rate law Michaelis-Menten; pH 8, 22 °C; concentration(ATP) 0.004 M, Vmax 34 to 37, concentration(D-Glucose) 5e-05 to 0.005 M, Km(D-Glucose) 0.0001 to 0.00014 M
Rattus norvegicus: hexokinase (EC 2.7.1.1).
  forward direction; rate law Michaelis-Menten; pH 7.5, 30 °C; Km(D-Glucose) 0.00016 M, concentration(ATP) 0.005 M, concentration(D-Glucose) 0 to 0.0005 M, Vmax 0.0013 to 0.001467 katal g^-1
  forward direction; rate law Michaelis-Menten; pH 7.5, 30 °C; Vmax 0.0003333 to 0.0004167 katal g^-1, concentration(ATP) 0.005 M, concentration(D-Glucose) 0 to 0.0002 M, Km(D-Glucose) 2.5e-05 ± 1.5e-06 M
  forward direction; rate law Michaelis-Menten; pH 7.5, 30 °C; Km(ATP) 0.00035 ± 2e-05 M, concentration(D-Glucose) 0.0002 M, Vmax 0.0003333 to 0.0004167 katal g^-1, concentration(ATP) 0 to 0.005 M
  forward direction; rate law Michaelis-Menten; pH 7.5, 30 °C; concentration(D-Glucose) 0.01 M, Km(ATP) 0.00089 ± 0.00013 M, concentration(ATP) 0 to 0.005 M, Vmax 0.0003333 to 0.0004167 katal g^-1
  forward direction; rate law Michaelis-Menten; pH 7.4, 21 °C; concentration(D-Glucose) 0 to 0.1 M, concentration(ATP) 0.005 M, Km(D-Glucose) 2.4e-05 M
Rattus norvegicus: hexokinase (EC 2.7.1.1). Source: Permeabilization of animal cells for kinetic studies of intracellular enzymes: In situ behavior of the glycolytic enzymes of erythrocytes (PMID 6450416).
  forward direction; tissue erythrocyte; pH 7.4, 37 °C; Km(ATP) 0.00015 M, Km(ATP) 0.0015 M, Km(D-Glucose) 0.0002 M, Vmax 4.4e-10 katal g^-1, concentration(D-Glucose) 0.002 M, concentration(ATP) 0.005 M
  forward direction; tissue erythrocyte; pH 7.4, 37 °C; Km(D-Glucose) 0.0002 M, Km(ATP) 0.0003 M, concentration(D-Glucose) 0.002 M, Vmax 1.333e-09 katal g^-1, concentration(ATP) 0.005 M
  forward direction; pH 7.4, 37 °C; Vmax 4.4e-10 katal g^-1, concentration(ATP) 0.005 M, Km(ATP) 0.00015 M, concentration(D-Glucose) 0.002 M, Km(D-Glucose) 0.0002 M
Rattus norvegicus: hexokinase (EC 2.7.1.1). Source: Glucokinase activity in isolated islets from obese fa/fa Zucker rats (PMID 8240276).
  forward direction; tissue pancreatic islet; rate law Michaelis-Menten; pH 7.4, 37 °C; concentration(ATP) 0.005 M, Km(D-Glucose) 2.84e-05 ± 6.4e-06 M, Vmax 2.831e-07 ± 2.444e-08 mol s^-1 g^-1, concentration(D-Glucose) 5e-05 to 0.0005 M
  forward direction; tissue pancreatic islet; rate law Michaelis-Menten; pH 7.4, 37 °C; Km(D-Glucose) 3.28e-05 ± 4.4e-06 M, concentration(ATP) 0.005 M, concentration(D-Glucose) 5e-05 to 0.0005 M, Vmax 2.467e-07 ± 4e-08 mol s^-1 g^-1
Rattus norvegicus: hexokinase (EC 2.7.1.1), Hk1 (P05708). Source: Multiple forms of hexokinase in the rat: tissue distribution, age dependency, and properties (PMID 5219826).
  forward direction; tissue brain; rate law Michaelis-Menten; pH 7.4, 21 °C; concentration(D-Glucose) 0 to 0.1 M, Km(D-Glucose) 3e-05 M, concentration(ATP) 0.005 M
  forward direction; tissue liver; rate law Michaelis-Menten; pH 7.4, 21 °C; concentration(ATP) 0.005 M, Km(D-Glucose) 2.5e-05 M, concentration(D-Glucose) 0 to 0.1 M
Rattus norvegicus: hexokinase (EC 2.7.1.1), Hk1 (P05708). Source: Overexpression of either liver type or pancreatic beta cell type glucokinase via recombinant adenovirus enhances glucose oxidation in isolated rat hepatocytes (PMID 8804424).
  forward direction; tissue hepatocyte; concentration(D-Glucose) 0.0005 M, specific enz. activity 5.5e-08 ± 1.117e-08 mol s^-1 g^-1
  forward direction; tissue hepatocyte; specific enz. activity 5.167e-08 ± 1.167e-08 mol s^-1 g^-1, concentration(D-Glucose) 0.0005 M
  forward direction; tissue hepatocyte; specific enz. activity 8.367e-06 ± 1.35e-06 mol s^-1 g^-1, concentration(D-Glucose) 0.0005 M
Rattus norvegicus: hexokinase (EC 2.7.1.1), Hk1 (P05708). Source: Allosteric regulation of type I hexokinase: A site-directed mutational study indicating location of the functional glucose 6-phosphate binding site in the N-terminal half of the enzyme (PMID 9989928).
  forward direction; inhibited by Phosphate, 1,5-Anhydroglucitol 6-phosphate; recombinant; pH 8.5, 25 °C; concentration(ATP) 0 to 0.0066 M, Km(D-Glucose) 3.8e-05 ± 6e-06 M, Km(ATP) 0.00045 ± 3e-05 M, specific enz. activity 3.833e-06 ± 6.667e-07 katal g^-1, concentration(Phosphate) 0 to 0.05 M, concentration(D-Glucose) 0 to 0.0037 M, Ki(Phosphate) 0.017 ± 0.001 M, concentration(1,5-Anhydroglucitol 6-phosphate) 0 to 0.0001 M, Ki(1,5-Anhydroglucitol 6-phosphate) 1.4e-05 ± 1e-06 M
  forward direction; inhibited by Phosphate, 1,5-Anhydroglucitol 6-phosphate; Ki(1,5-Anhydroglucitol 6-phosphate) 3.3e-05 ± 2e-06 M, concentration(D-Glucose) 0 to 0.0037 M, Km(D-Glucose) 3.5e-05 ± 2e-06 M, concentration(ATP) 0 to 0.0066 M, concentration(1,5-Anhydroglucitol 6-phosphate) 0 to 0.0001 M, Ki(Phosphate) 0.018 ± 0.003 M, concentration(Phosphate) 0 to 0.05 M, Km(ATP) 0.00043 ± 7e-05 M, specific enz. activity 4.5e-06 ± 2e-06 katal g^-1
  forward direction; inhibited by Phosphate, 1,5-Anhydroglucitol 6-phosphate; Km(D-Glucose) 3.5e-05 ± 6e-06 M, concentration(ATP) 0 to 0.0066 M, Km(ATP) 0.00047 ± 7e-05 M, concentration(D-Glucose) 0 to 0.0037 M, Ki(1,5-Anhydroglucitol 6-phosphate) 1.8e-05 ± 1e-06 M, Ki(Phosphate) 0.015 ± 0.002 M, concentration(1,5-Anhydroglucitol 6-phosphate) 0 to 0.0001 M, specific enz. activity 3.167e-06 ± 1.167e-06 katal g^-1, concentration(Phosphate) 0 to 0.05 M
  forward direction; inhibited by 1,5-Anhydroglucitol 6-phosphate, Phosphate; concentration(D-Glucose) 0 to 0.0037 M, specific enz. activity 2e-06 ± 1.667e-07 katal g^-1, Km(D-Glucose) 3.7e-05 ± 3e-06 M, Km(ATP) 0.00044 ± 5e-05 M, Ki(Phosphate) 0.013 ± 0.002 M, concentration(Phosphate) 0 to 0.05 M, concentration(1,5-Anhydroglucitol 6-phosphate) 0 to 0.0001 M, concentration(ATP) 0 to 0.0066 M, Ki(1,5-Anhydroglucitol 6-phosphate) 2.8e-05 ± 3e-06 M
Rattus norvegicus: hexokinase (EC 2.7.1.1), Hk1 (P05708), Hk3 (P27926). Source: Purification and characterization of a bindable form of mitochondrial bound hexokinase from the highly glycolytic AS-30D rat hepatoma cell line (PMID 3338084).
  forward direction; tissue AS-30D hepatoma cell; pH 7.9, 22 °C; concentration(D-Glucose) 0.0005 M, Km(D-Glucose) 0.00013 M, concentration(ATP) 0.002 M, Km(ATP) 0.00141 M
Rattus norvegicus: hexokinase (EC 2.7.1.1), Hk2 (P27881). Source: Purification of the Type II and Type III isozymes of rat hexokinase, expressed in yeast (PMID 11812227).
  forward direction; recombinant; pH 8.5, 25 °C; Km(D-Glucose) 0.000146 ± 1.8e-05 M, Km(ATP) 0.00044 ± 1e-05 M, concentration(D-Glucose) 0 to 0.0038 M, Vmax 0.002217 ± 6.667e-05 katal g^-1, concentration(ATP) 0 to 0.0067 M
Rattus norvegicus: hexokinase (EC 2.7.1.1), Hk2 (P27881). Source: Purification and properties of rat skeletal muscle hexokinase (PMID 1253988).
  forward direction; tissue skeletal muscle; 30 °C; Km(ATP) 0.00111 M, concentration(D-Glucose) 5e-05 to 0.0005 M, specific enz. activity 0.0035 katal g^-1, Km(D-Glucose) 0.0002 M, concentration(ATP) 0.000125 to 0.001 M
Rattus norvegicus: hexokinase (EC 2.7.1.1), Hk2 (P27881). Source: Hexokinase isoenzymes from the Novikoff hepatoma. Purification, kinetic and structural characterization, with emphasis on hexokinase C (PMID 3593283).
  forward direction; tissue hepatoma cell; rate law Michaelis-Menten; pH 7.5, 30 °C; Km(ATP) 0.0004 M, Vmax 0.0013 to 0.001467 katal g^-1, concentration(ATP) 0 to 0.005 M, concentration(D-Glucose) 0.1 M
Rattus norvegicus: hexokinase (EC 2.7.1.1), Hk2 (P27881). Source: Multiple forms of hexokinase in the rat: tissue distribution, age dependency, and properties (PMID 5219826).
  forward direction; tissue muscle; rate law Michaelis-Menten; pH 7.4, 21 °C; concentration(ATP) 0.005 M, concentration(D-Glucose) 0 to 0.1, Km(D-Glucose) 0.0002 M
  forward direction; tissue epididymal fat pad; rate law Michaelis-Menten; pH 7.4, 21 °C; concentration(ATP) 0.005 M, Km(D-Glucose) 0.00014 M, concentration(D-Glucose) 0 to 0.1 M
Rattus norvegicus: hexokinase (EC 2.7.1.1), Hk2 (P27881), Hk3 (P27926). Source: Substrate specificity of hexokinases (PMID 13758791).
  forward direction; tissue intestine; rate law Michaelis-Menten; pH 7.4, 30 °C; Km(D-Glucose) 6.5e-05 M, concentration(ATP) 0.002 M
  forward direction; tissue kidney; rate law Michaelis-Menten; pH 7.4, 30 °C; Km(D-Glucose) 4.8e-05 M, concentration(ATP) 0.002 M
Rattus norvegicus: hexokinase (EC 2.7.1.1), Hk2 (P27881), Hk3 (P27926). Source: Identification and Significance of Glucokinase in Transplantable Insulinomas (PMID 6296127).
  forward direction; tissue insulinoma cell; cofactor Mg2+; 30 °C; concentration(ATP) 0.0043 M, concentration(Mg2+) 0.001 to 0.002 M, Km(D-Glucose) 6e-05 ± 4e-06 M, concentration(D-Glucose) 2e-05 to 0.00055 M
Rattus norvegicus: hexokinase (EC 2.7.1.1), Hk3 (P27926). Source: Purification of the Type II and Type III isozymes of rat hexokinase, expressed in yeast (PMID 11812227).
  forward direction; recombinant; pH 8.5, 25 °C; concentration(D-Glucose) 0 to 0.0038 M, concentration(ATP) 0 to 0.0067 M, Vmax 0.001267 ± 5e-05 katal g^-1, Km(ATP) 0.00071 ± 6e-05 M, Km(D-Glucose) 3.5e-05 ± 5e-06 M
Rattus norvegicus: hexokinase (EC 2.7.1.1), Hk3 (P27926). Source: Hexokinase isoenzymes from the Novikoff hepatoma. Purification, kinetic and structural characterization, with emphasis on hexokinase C (PMID 3593283).
  forward direction; tissue hepatoma cell; rate law Competitive product inhibition; pH 7.5, 30 °C; concentration(D-Glucose) 0.0002 M, Ki(D-Glucose 6-phosphate) 0.00018 M, Vmax 0.0003333 to 0.0004167 katal g^-1, concentration(ATP) 0 to 0.005 M, Km(ATP) 0.00035 ± 2e-05 M
Rattus norvegicus: hexokinase (EC 2.7.1.1), Hk3 (P27926). Source: Multiple forms of hexokinase in the rat: tissue distribution, age dependency, and properties (PMID 5219826).
  forward direction; tissue liver; rate law Michaelis-Menten; pH 7.4, 21 °C; Km(D-Glucose) 5e-06 M, concentration(ATP) 0.005 M, concentration(D-Glucose) 0 to 0.1 M
Rattus norvegicus: hexokinase (EC 2.7.1.1), Hk3 (P27926), Hk2 (P27881). Source: Substrate specificity of hexokinases (PMID 13758791).
  forward direction; tissue liver; rate law Michaelis-Menten; pH 7.4, 30 °C; Km(D-Glucose) 4e-05 M, concentration(ATP) 0.002 M
  forward direction; tissue intestine; rate law Michaelis-Menten; pH 7.5, 30 °C; concentration(ATP) 0.002 M, Km(D-Glucose) 0.00033 M
  forward direction; tissue liver; rate law Michaelis-Menten; pH 7.5, 30 °C; concentration(ATP) 0.002 M, Km(D-Glucose) 0.00037 M
Rattus norvegicus: hexokinase (EC 2.7.1.1), Hk3 (P27926), Hk2 (P27881). Source: Identification and Significance of Glucokinase in Transplantable Insulinomas (PMID 6296127).
  forward direction; tissue insulinoma cell; cofactor Mg2+; 30 °C; concentration(D-Glucose) 2e-05 to 0.00055 M, Km(D-Glucose) 7.7e-05 ± 4e-06 M, concentration(Mg2+) 0.001 to 0.002 M, concentration(ATP) 0.0043 M
Rattus norvegicus: glucokinase (EC 2.7.1.2).
  forward direction; rate law Michaelis-Menten; pH 7.5, 28 °C; concentration(unknown compound) 5e-07 katal l^-1, concentration(D-Glucose) 0.1 M, Km(ATP) 0.0005 M, concentration(ATP) 0.0002 to 0.01 M
Rattus norvegicus: glucokinase (EC 2.7.1.2), Gck (P17712). Source: Control analysis of rat liver glycolysis under different glucose concentrations. The substrate approach and the role of glucokinase (PMID 1435758).
  forward direction; tissue liver; rate law Uni-Uni Reversible using Haldane relationship; pH 7.4, 35 °C; Vmax 1.167e-06 mol s^-1 g^-1, Km(D-Glucose) 0.01 M, Km(D-Glucose 6-phosphate) 0.0001 M, concentration(D-Glucose) 0 to 0.1 M, concentration(ATP) 0.001 M, Keq 5000
Rattus norvegicus: glucokinase (EC 2.7.1.2), Gck (P17712). Source: Expression and site-directed mutagenesis of hepatic glucokinase (PMID 1854332).
  forward direction; tissue liver; recombinant; pH 7.4; Km(D-Glucose) 0.008 to 0.01 M, concentration(D-Glucose) 0.002 to 0.1 M, Vmax 1.667e-06 katal g^-1, concentration(ATP) 0.005 M
  forward direction; tissue liver; concentration(D-Glucose) 0.002 to 0.1 M, Vmax 0 to 3.333e-09 katal g^-1, concentration(ATP) 0.005 M, Km(D-Glucose) 0.003 to 0.005 M
  forward direction; tissue liver; concentration(D-Glucose) 0.1 M, Km(ATP) 0.0002 M, concentration(ATP) 0 to 0.005 M, Vmax 0 to 3.333e-09 katal g^-1
  forward direction; tissue liver; recombinant; pH 7.4; concentration(D-Glucose) 0.1 M, concentration(ATP) 0 to 0.005 M, Vmax 1.667e-06 katal g^-1, Km(ATP) 0.0002 M
Rattus norvegicus: glucokinase (EC 2.7.1.2), Gck (P17712). Source: Effects of alternate RNA splicing on glucokinase isoform activities in the pancreatic islet, liver, and pituitary (PMID 2016311).
  forward direction; tissue liver; rate law Michaelis-Menten; recombinant; pH 7.6, 30 °C; Vmax 4.333e-11 ± 1.028e-11 mol/s, concentration(D-Glucose) 0.006 to 0.1 M, concentration(ATP) 0.005 M, Km(D-Glucose) 0.02236 ± 0.00224 M
  forward direction; tissue pancreatic islet; rate law Michaelis-Menten; recombinant; pH 7.6, 30 °C; Km(D-Glucose) 0.01552 ± 0.00262 M, Vmax 1.172e-10 ± 2.417e-11 mol/s, concentration(D-Glucose) 0.006 to 0.1 M, concentration(ATP) 0.005 M
  forward direction; tissue pancreatic islet; rate law Michaelis-Menten; recombinant; pH 7.6, 30 °C; Vmax 3.028e-07 ± 8.889e-08 mol s^-1 g^-1, concentration(D-Glucose) 0.006 to 0.1 M, Km(D-Glucose) 0.02981 ± 0.00263 M, concentration(ATP) 0.005 M
  forward direction; tissue pancreatic islet; concentration(ATP) 0.005 M, Vmax 7.722e-11 ± 1.583e-11 mol/s, Km(D-Glucose) 0.01811 ± 0.00316 M, concentration(D-Glucose) 3e-05 to 0.1 M
Rattus norvegicus: glucokinase (EC 2.7.1.2), Gck (P17712). Source: Multiple forms of hexokinase in the rat: tissue distribution, age dependency, and properties (PMID 5219826).
  forward direction; tissue liver; rate law Michaelis-Menten; pH 7.4, 21 °C; Km(D-Glucose) 0.016 M, concentration(ATP) 0.005 M, concentration(D-Glucose) 0 to 0.1 M
Rattus norvegicus: glucokinase (EC 2.7.1.2), Gck (P17712). Source: Purification and Properties of Adenosine 5'-Triphosphate-D-Glucose 6-Phosphotransferase from Rat Liver (PMID 5944237).
  forward direction; tissue liver; rate law Michaelis-Menten; pH 7.5, 28 °C; concentration(ATP) 0.005 M, concentration(D-Glucose) 0.008 to 0.1 M, concentration(unknown compound) 5e-07 katal l^-1, Km(D-Glucose) 0.02 M
  forward direction; tissue liver; inhibited by D-Mannose; rate law Inhibition; pH 7.5, 28 °C; concentration(D-Mannose) 0 to 0.04 M, concentration(D-Glucose) 0.1 M, concentration(unknown compound) 5e-07 katal l^-1, concentration(ATP) 0.005 M, Ki(D-Mannose) 0.014 M
  forward direction; tissue liver; inhibited by 2-Deoxy-D-glucose; rate law Inhibition; pH 7.5, 28 °C; Ki(2-Deoxy-D-glucose) 0.016 M, concentration(D-Glucose) 0.1 M, concentration(ATP) 0.005 M, concentration(unknown compound) 5e-07 katal l^-1
  forward direction; tissue liver; inhibited by D-Fructose; rate law Inhibition; pH 7.5, 28 °C; Ki(D-Fructose) 0.35 M, concentration(D-Glucose) 0.1 M, concentration(unknown compound) 5e-07 katal l^-1, concentration(ATP) 0.005 M
  forward direction; tissue liver; inhibited by N-Acetyl-D-glucosamine; rate law Inhibition; pH 7.5, 28 °C; concentration(unknown compound) 5e-07 katal l^-1, Ki(N-Acetyl-D-glucosamine) 0.0005 M, concentration(ATP) 0.005 M, concentration(D-Glucose) 0.1 M
  forward direction; tissue liver; inhibited by D-Galactose; rate law Inhibition; pH 7.5, 28 °C; concentration(ATP) 0.005 M, Ki(D-Galactose) 0.67 M, concentration(unknown compound) 5e-07 katal l^-1, concentration(D-Glucose) 0.1 M
  forward direction; tissue liver; inhibited by D-Lyxose; rate law Inhibition; pH 7.5, 28 °C; Ki(D-Lyxose) 0.083 M, concentration(unknown compound) 5e-07 katal l^-1, concentration(ATP) 0.005 M, concentration(D-Glucose) 0.1 M
  forward direction; tissue liver; inhibited by D-Xylose; rate law Inhibition; pH 7.5, 28 °C; Ki(D-Xylose) 0.12 M, concentration(ATP) 0.005 M, concentration(unknown compound) 5e-07 katal l^-1, concentration(D-Glucose) 0.1 M
  forward direction; tissue liver; rate law Noncompetitive product inhibition; pH 7.5, 28 °C; concentration(unknown compound) 5e-07 katal l^-1, Ki(ADP) 0.002 M, concentration(ATP) 0.005 M, concentration(D-Glucose) 0.008 to 0.1 M, concentration(ADP) 0 to 0.003 M
  forward direction; tissue liver; inhibited by ADP; rate law Competitive product inhibition; pH 7.5, 28 °C; concentration(ADP) 0 to 0.004 M, concentration(ATP) 0.00025 to 0.01 M, concentration(D-Glucose) 0.1 M, concentration(unknown compound) 2.5e-07 katal l^-1, Ki(ADP) 0.0009 M
  forward direction; tissue liver; rate law Competitive product inhibition; pH 7.5, 28 °C; concentration(D-Glucose) 0.008 to 0.1 M, concentration(ATP) 0.005 M, concentration(D-Glucose 6-phosphate) 0 to 0.045 M, Ki(D-Glucose 6-phosphate) 0.065 M, concentration(unknown compound) 5e-07 katal l^-1
  forward direction; tissue liver; rate law Competitive product inhibition; pH 7.5, 28 °C; Ki(ADP) 0.002 M, concentration(ATP) 0.0002 to 0.01 M, concentration(ADP) 0 to 0.004 M, concentration(D-Glucose) 0.1 M
  forward direction; tissue liver; rate law Competitive product inhibition; pH 7.5, 28 °C; concentration(ATP) 0.005 M, Ki(ADP) 0.002 M, concentration(D-Glucose) 0.008 to 0.1 M, concentration(ADP) 0 to 0.004 M
  forward direction; tissue liver; rate law Michaelis-Menten; pH 7.5, 28 °C; concentration(D-Glucose) 0.008 to 0.1 M, concentration(unknown compound) 5e-07 katal l^-1, concentration(ATP) 0.005 M, Km(D-Glucose) 0.02 M
  forward direction; tissue liver; inhibited by N-Acetyl-D-glucosamine; rate law Inhibition; pH 7.5, 28 °C; Ki(N-Acetyl-D-glucosamine) 0.0005 M, concentration(unknown compound) 5e-07 katal l^-1, concentration(D-Glucose) 0.1 M, concentration(ATP) 0.005 M
  forward direction; tissue liver; inhibited by D-Glucosamine; rate law Inhibition; pH 7.5, 28 °C; concentration(unknown compound) 5e-07 katal l^-1, Ki(D-Glucosamine) 0.001 M, concentration(D-Glucose) 0.1 M, concentration(ATP) 0.005 M
Rattus norvegicus: glucokinase (EC 2.7.1.2), Gck (P17712). Source: Identification and Significance of Glucokinase in Transplantable Insulinomas (PMID 6296127).
  forward direction; tissue insulinoma cell; concentration(ATP) 0.0043 M, Km(D-Glucose) 0.00761 ± 0.00037 M, concentration(D-Glucose) 0.01 to 0.1 M
Rattus norvegicus: glucokinase (EC 2.7.1.2), Gck (P17712). Source: Glucokinase activity in isolated islets from obese fa/fa Zucker rats (PMID 8240276).
  forward direction; tissue pancreatic islet; rate law Michaelis-Menten; pH 7.4, 37 °C; concentration(D-Glucose) 0.008 to 0.016 M, Vmax 6.25e-08 ± 8.611e-09 mol s^-1 g^-1, Km(D-Glucose) 0.0063 ± 0.0008 M, concentration(ATP) 0.005 M
  forward direction; tissue pancreatic islet; rate law Michaelis-Menten; pH 7.4, 37 °C; concentration(ATP) 0.005 M, concentration(D-Glucose) 0.008 to 0.016 M, Km(D-Glucose) 0.0048 ± 0.0006 M, Vmax 6.139e-08 ± 9.444e-09 mol s^-1 g^-1
  forward direction; tissue pancreatic islet; rate law Product inhibition; pH 7.4, 37 °C; Vmax 5.556e-08 ± 3.556e-08 mol s^-1 g^-1, concentration(D-Glucose) 0.008 to 0.016 M, concentration(D-Glucose 6-phosphate) 0.01 M, Km(D-Glucose) 0.0067 ± 0.0021 M, concentration(ATP) 0.005 M
  forward direction; tissue pancreatic islet; rate law Product inhibition; pH 7.4, 37 °C; Km(D-Glucose) 0.0033 ± 0.0007 M, concentration(D-Glucose 6-phosphate) 0.01 M, Vmax 4.5e-08 ± 1e-08 mol s^-1 g^-1, concentration(ATP) 0.005 M, concentration(D-Glucose) 0.008 to 0.016 M
  forward direction; tissue pancreatic islet; inhibited by alpha-D-Mannoheptulopyranose; rate law Inhibition; pH 7.4, 37 °C; concentration(alpha-D-Mannoheptulopyranose) 0.003 M, concentration(D-Glucose) 0.008 to 0.016 M, Km(D-Glucose) 0.0122 ± 0.002 M, concentration(ATP) 0.005 M, Vmax 8.611e-09 ± 3.056e-09 mol s^-1 g^-1
  forward direction; tissue pancreatic islet; inhibited by alpha-D-Mannoheptulopyranose; rate law Inhibition; pH 7.4, 37 °C; concentration(ATP) 0.005 M, concentration(D-Glucose) 0.008 to 0.016 M, Vmax 3e-08 ± 5.833e-09 mol s^-1 g^-1, Km(D-Glucose) 0.005 ± 0.0011 M, concentration(alpha-D-Mannoheptulopyranose) 0.003 M